A KEGG ortholog group

## Pathways
Cell cycle - yeast (map04111)

## Functional classification
KEGG Orthology (KO) > Brite Hierarchies > Protein families: genetic information processing > Transcription factors
Transcription factors > Eukaryotic type > Basic helix-loop-helix (bHLH) > Hairy, Fungal regulators

This ortholog is phosphate system positive regulatory protein PHO4.
KEGG ortholog K06658
Symbol: PHO4

## Genes in model organisms
Saccharomyces cerevisiae (budding yeast): PHO4

## References
Nishizawa M et al. Nutrient-regulated antisense and intragenic RNAs modulate a signal transduction pathway in yeast. PLoS Biol 6:2817-30 (2008) doi:10.1371/journal.pbio.0060326
